# Rdh10, retinol dehydrogenase 10 (all-trans) (Mus musculus)

Lipid-related gene in the LIPID MAPS Proteome Database (LMP004429). Gene ID 98711. UniProt Q8VCH7.

Synonyms: 3110069K09Rik; 4921506A21Rik; AI875664; AW549993; D1Ertd762e; m366Asp
Alternate names: retinol dehydrogenase 10
Map Location: 1 A3 1 4.94 cM
EC Number: 1.1.1.300
Catalytic Activity: All-trans-retinol + NADP(+) = all-trans- retinal + NADPH.
Function: Retinol dehydrogenase with a clear preference for NADP. Converts all-trans-retinol to all-trans-retinal. Has no detectable activity towards 11-cis-retinol, 9-cis-retinol and 13-cis-retinol (By similarity). Required for normal embryonic development. {ECO:0000250, ECO:0000269 PubMed:17473173}.
Pathway: Cofactor metabolism; retinol metabolism.
Similarity: Belongs to the short-chain dehydrogenases/reductases (SDR) family. {ECO:0000305}.
Subcellular Location: Microsome membrane {ECO:0000305}; Single- pass membrane protein {ECO:0000305}. Endoplasmic reticulum membrane {ECO:0000305}; Single-pass membrane protein {ECO:0000305}.
Tissue Specificity: Detected in retinal pigment epithelium (at protein level). {ECO:0000269 PubMed:12407145, ECO:0000269 PubMed:15505029}.
KEGG pathways: Metabolic pathways; Retinol metabolism
Reactome pathways: The canonical retinoid cycle in rods (twilight vision)
GO function: NADP-retinol dehydrogenase activity (IEA); retinol dehydrogenase activity (IMP)
GO process: bud elongation involved in lung branching (IMP); ear development (IMP); embryonic camera-type eye development (IMP); embryonic forelimb morphogenesis (IMP); embryonic organ development (IMP); embryonic viscerocranium morphogenesis (IMP); gonad development (IMP); in utero embryonic development (IMP); metanephros development (IMP); neural crest cell development (IMP); nose development (IMP); organ morphogenesis (IMP); primary lung bud formation (IMP); retinal metabolic process (IEA); retinoic acid biosynthetic process (IMP); visual perception (ISA)
GO component: cell body (IEA); endoplasmic reticulum (IEA); integral component of membrane (IEA); membrane (IDA)
Domains: Glucose/ribitol dehydrogenase; NAD(P)-binding domain; Short-chain dehydrogenase/reductase SDR; Short-chain dehydrogenase/reductase, conserved site